OAS2 (Homo sapiens): relations recorded in Comparative Toxicogenomics Database
This database curates links between chemicals and genes. Its gene-to-gene pairs are inferred by rule, often only because both genes are linked to the same chemical, so the cited papers may not show a direct effect.

OAS2 has its expression controlled by IFNA1 [PMID 20370541]; IFNA13 [PMID 20370541]; IFNA2; RNASEL [PMID 24651439].
OAS2 is affected by (-)-epigallocatechin 3-gallate [PMID 32512070]; 17beta-estradiol [PMID 19484750, 19619570, 21185374]; 2,2',4,4'-Tetrabromodiphenyl ether [PMID 23146750]; 2,3,7,8-tetrachlorodibenzodioxine [PMID 19619570, 20106945, 21632981, 26290441]; 4-\{[(5,5,8,8-tetramethyl-5,6,7,8-tetrahydronaphthalen-2-yl)carbonyl]amino\}benzoic acid [PMID 16636311]; 5-aza-2'-deoxycytidine [PMID 21856257]; 5-fluorouracil [PMID 16557594]; CGP 52608 [PMID 28238834]; Lactic Acid [PMID 30851411]; N-Acetyl-S-(1,2-dichlorovinyl)-cysteine [PMID 16844155]; Ro 41-5253 [PMID 16636311]; S-(1,2-dichlorovinyl)-L-cysteine [PMID 35811015]; aflatoxin B1 [PMID 30157460]; all-trans-retinoic acid [PMID 16636311, 16647867, 33167477]; amantadine [PMID 16756086]; benzene [PMID 33064461]; benzo[a]pyrene [PMID 19152381, 23735875, 27901495, 32234424]; crocidolite asbestos [PMID 24160326]; cyclosporin A [PMID 22147139]; doxorubicin [PMID 29803840]; ethyl methanesulfonate [PMID 23649840]; formaldehyde [PMID 28937961]; hydroquinone [PMID 31256213]; lipopolysaccharide [PMID 22687549, 25890327, 26582142, 35811015]; methyl methanesulfonate [PMID 23649840].
OAS2 is affected by methylarsonous acid [PMID 24625837]; nickel atom [PMID 23195993, 24768652, 25583101]; paracetamol [PMID 29067470]; pentanal [PMID 26079696]; perfluorooctanoic acid [PMID 37738295]; poly(I:C) [PMID 22240577, 22558189]; propanal [PMID 26079696]; silicon dioxide [PMID 22300531, 25351596, 26345256, 29341224]; silver molecular entity [PMID 29703973]; sodium arsenite [PMID 23876855]; succimer [PMID 26378955]; tamibarotene [PMID 15498508]; temozolomide [PMID 31758290]; testosterone enanthate [PMID 17440010]; tofacitinib [PMID 25487280]; zidovudine [PMID 20370541].
OAS2 is in a complex with RORA.